A KEGG ortholog group

[Functional classification]
KEGG Orthology (KO) > Not Included in Pathway or Brite > Unclassified: genetic information processing > Viral proteins

The ortholog described above: Salmonella phage homing endonuclease
KEGG ortholog K27231
